Laminariaceae (cpd01397) in ModelSEED biochemistry

formula C12H22O11, charge 0, mass 342.0; SMILES OC[C@H]1O[C@@H](O[C@H]2[C@H](O)[C@@H](CO)OC(O)[C@@H]2O)[C@H](O)[C@@H](O)[C@@H]1O; InChIKey QIGJYVCQYDKYDW-LCOYTZNXSA-N

Synonyms: 3-O-(beta-D-Glucopyranosyl)-D-glucose; 3-O-beta-D-Glucopyranosyl-D-glucose; 3-beta-D-Glucosyl-D-glucose; 3-beta-D-glucosyl-D-glucose; Laminarabiose; Laminaribiose; Laminariobiose; beta-D-Glc-(1->3)-D-Glc

KEGG C02048, G00357; MetaCyc CPD-10703; ChEBI 18411; BiGG lmn2

Consumed in:
- Phosphate + Laminariaceae <=> D-Glucose + Glucose-1-phosphate (rxn00699, EC 2.4.1.31)
- Phosphate + Laminariaceae <=> Glucose-1-phosphate + beta-D-Glucose (rxn15100, EC 2.4.1.31)
- Phosphate + Laminariaceae <=> Glucose-1-phosphate + alpha-D-Glucose (rxn15101, EC 2.4.1.31)